# Corticotropin
KEGG drug group DG00492

Class
- Hormonal agent
- DG01629  Adrenocorticotropic hormone (ACTH)

Members
- D00146  Corticotropin (USP/INN)  <US>
- D03593  Corticotropin zinc hydroxide
- D06544  Corticotropin, repository (USP)

Comment
- ATC code: H01AA01
